# tyrocidine synthetase III
KEGG ortholog K16124
Symbol: tycC

Pathways:
Nonribosomal peptide structures (map01054)

Functional classification:
KEGG Orthology (KO) > Brite Hierarchies > Protein families: metabolism > Polyketide biosynthesis proteins
Polyketide biosynthesis proteins > Nonribosomal peptide synthetase (NRPS) > Linear NRPS > Tyrocidine synthetase

References:
Mootz HD and Marahiel MA. The tyrocidine biosynthesis operon of Bacillus brevis: complete nucleotide sequence and biochemical characterization of functional internal adenylation domains. J Bacteriol 179:6843-50 (1997) PMID:9352938
Luo L et al. Timing of epimerization and condensation reactions in nonribosomal peptide assembly lines: kinetic analysis of phenylalanine activating elongation modules of tyrocidine synthetase B. Biochemistry 41:9184-96 (2002) doi:10.1021/bi026047+
